SynGO synapse annotation of Rims1
Organism: Mus musculus
Type: Gene Ontology causal activity model
Rationale: It is demonstrated that RIM1 is required to maintain the structural integrity of the active zone. Genetic removal of active zone proteins RIM1, RIM2, ELKS1 and ELKS2 leads to a loss of Bassoon, Munc13 and Piccolo, and a reduction of RIMBP2 and Cav2.1 (Figure 1), thus showing a severe reduction of the active zone. In line with disruption of the active zone, multiple essential functions of the presynaptic terminal are affected, including vesicle docking (figure 2), vesicle priming (figure 7), spontaneous and action potential induced fusion (figure 3 and 5) and calcium influx (figure 4). Removal of RIM1/2 or ELKS1/2 alone is not sufficient to disrupt the active zone (figure 7). 10/4/2017 Pim - I have added the link to SynGO ID #60 that shows that RIM1 is itself localized to the AZ. I think this strengthens the selected term.. Experimental description: The quadruple homozygote floxed mice for RIM1αβ, RIM2αβγ, ELKS1α, and ELKS2α were generated by crossing single conditional knockout mice (Kaeser et al., 2008; Kaeser et al., 2009; Kaeser et al., 2011 ; Liu et al., 2014).
Gene products: Rims1

Annotated activities:
1. structural constituent of presynaptic active zone, enabled by Rims1 [PMID 27537483]
   occurs in: hippocampal formation [PMID 27537483]